Organism: Homo sapiens
Source: PhosphoSitePlus kinase-substrate dataset
Notation: residue and position, then seven residues on each side, with modifiable residues in lower case

Substrates (1):
- MAPT (microtubule associated protein tau): S262 NVKskIGstENLkHQ in Tubulin-binding (in vitro, rabbit kinase)

Kinase: PHKG1 (phosphorylase kinase catalytic subunit gamma 1)
